Pathway figure: Biosynthesis pathway of complex type N-glycans
Paper: N-glycan alterations are associated with drug resistance in human hepatocellular carcinoma. Takeaki Kudo, et al. Mol Cancer. 2007;6:32-32. PMC1878497, F3

Caption: Biosynthesis pathway of complex type N-glycans. The reactions of α1,6-FucT, GnT-IV and GnT-V and complex type N-glycan structures in this study are highlighted. GnT-IV and GnT-V increase number of antenna, and some of them are modified by α1,6-FucT. Then, they are galactosylated by β1,4- galactosyltransferase as shown as black arrows. The products of GnT-V were modified by GnT-IV in this study, so we have indicated that GnT-V works after GnT-IV in the biosynthetic pathway. However, it is possible that GnT-V may act at an earlier step than GnT-IV.
